NRG1 (neuregulin 1)
Homo sapiens, CollecTRI2

Regulator class: transcription cofactor
Content: signed links from curated resources and from text mining of abstracts (ExTRI2); counts in brackets are statements of an increase or a decrease

Activated targets (139):
- PTGS2 (prostaglandin-endoperoxide synthase 2): ExTRI2; PMID 9927187
- JUN (Jun proto-oncogene, AP-1 transcription factor subunit): ExTRI2 (3 up, 0 down); PMID 23240583
- POSTN (periostin): ExTRI2 (2 up, 0 down); PMID 26187852
- MDM2 (MDM2 proto-oncogene): ExTRI2; PMID 23530877
- CITED4 (Cbp/p300 interacting transactivator with ED-rich tail 4): ExTRI2; PMID 24613264
- MIR200C (microRNA 200c): ExTRI2; PMID 21451102
- PTK2 (protein tyrosine kinase 2): ExTRI2 (3 up, 0 down); PMID 27882385, 24256316
- SYP (synaptophysin): ExTRI2; PMID 28198409
- CXCR4 (C-X-C motif chemokine receptor 4): ExTRI2; PMID 23966000
- DRD4 (dopamine receptor D4): ExTRI2; PMID 18832154
- ERBB2 (erb-b2 receptor tyrosine kinase 2): ExTRI2 (33 up, 4 down); PMID 9288791, 20734425, 20821301, 31000198, 23400839, 28938399, 25848746, 10376522 and 21 more
- WT1 (WT1 transcription factor): ExTRI2; PMID 34434004
- LDLR (low density lipoprotein receptor): ExTRI2; PMID 26535009
- CSF3 (colony stimulating factor 3): ExTRI2; PMID 27596278
- ITGB4 (integrin subunit beta 4): ExTRI2; PMID 9714914
- CSN3 (casein kappa): ExTRI2; PMID 15509648
- CSN2 (casein beta): ExTRI2 (2 up, 1 down); PMID 20821301, 12118369
- PGR (progesterone receptor): ExTRI2 (4 up, 0 down); PMID 12529413
- ERBB4 (erb-b2 receptor tyrosine kinase 4): ExTRI2 (31 up, 3 down); PMID 31949986, 36840846, 20734425, 35561677, 16767099, 24633675, 17187494, 31560696 and 30 more
- SLC4A7 (solute carrier family 4 member 7): ExTRI2; PMID 24088818
- EGFR (epidermal growth factor receptor): ExTRI2 (7 up, 0 down); PMID 11717400, 26886748, 22599357, 29305574, 35135829, 10535875, 8524214, 14690060
- CHRNA2 (cholinergic receptor nicotinic alpha 2 subunit): ExTRI2 (3 up, 0 down); PMID 23199222, 26043693, 36331297
- JAG1 (jagged canonical Notch ligand 1): ExTRI2; PMID 29636067
- DNAH8 (dynein axonemal heavy chain 8): ExTRI2; PMID 36328292
- EPHA2 (EPH receptor A2): ExTRI2; PMID 33273014
- GJA1 (gap junction protein alpha 1): ExTRI2 (3 up, 0 down); PMID 30940307
- KCND2 (potassium voltage-gated channel subfamily D member 2): ExTRI2 (2 up, 0 down); PMID 23703525
- GATA4 (GATA binding protein 4): ExTRI2 (2 up, 0 down); PMID 18712425, 18959815
- STAT5B (signal transducer and activator of transcription 5B): ExTRI2 (2 up, 0 down); PMID 37009825
- VEGFA (vascular endothelial growth factor A): ExTRI2 (6 up, 0 down); PMID 35077607, 29742506, 29743679, 17499242, 36473396, 35625715
- EPHB2 (EPH receptor B2): ExTRI2; PMID 17250808
- GAB2 (GRB2 associated binding protein 2): ExTRI2; PMID 28722233
- S100A1 (S100 calcium binding protein A1): ExTRI2; PMID 23028757
- FOS (Fos proto-oncogene, AP-1 transcription factor subunit): ExTRI2 (6 up, 1 down); PMID 17905522, 20066477
- NGF (nerve growth factor): ExTRI2 (2 up, 0 down); PMID 25361003, 22269328
- SRF (serum response factor): ExTRI2 (2 up, 0 down); PMID 26885614, 23318675, 24272970
- EIF2AK3 (eukaryotic translation initiation factor 2 alpha kinase 3): ExTRI2; PMID 37846569
- CHRNA7 (cholinergic receptor nicotinic alpha 7 subunit): ExTRI2 (2 up, 1 down); PMID 35597124, 17884806
- CREB1 (cAMP responsive element binding protein 1): ExTRI2; PMID 23318675
- SREBF2 (sterol regulatory element binding transcription factor 2): ExTRI2; PMID 26535009
- ANGPT1 (angiopoietin 1): ExTRI2 (2 up, 0 down); PMID 29742506
- CCN2 (cellular communication network factor 2): ExTRI2 (5 up, 0 down); PMID 22350758, 25492965
- UTRN (utrophin): ExTRI2 (12 up, 0 down); PMID 10077665, 27988307, 15365169, 11755781, 22613991, 17692845
- TH (tyrosine hydroxylase): ExTRI2 (2 up, 1 down); PMID 20142818, 22256609, 29239338
- SLC1A1 (solute carrier family 1 member 1): ExTRI2 (6 up, 3 down); PMID 33187547, 26092725, 30328584, 34742879
- HMGCS1 (3-hydroxy-3-methylglutaryl-CoA synthase 1): ExTRI2; PMID 26535009
- ARHGEF2 (Rho/Rac guanine nucleotide exchange factor 2): ExTRI2; PMID 21483438
- AKT1 (AKT serine/threonine kinase 1): ExTRI2 (41 up, 0 down); PMID 18712425, 20651836, 30069312, 17250808, 33541789, 30971932, 20371257, 33692466 and 27 more
- NTRK2 (neurotrophic receptor tyrosine kinase 2): ExTRI2 (3 up, 0 down); PMID 25052836
- SRC (SRC proto-oncogene, non-receptor tyrosine kinase): ExTRI2; PMID 27882385, 19805360
- MAPK1 (mitogen-activated protein kinase 1): ExTRI2 (2 up, 0 down); PMID 20696763, 21898395
- LIMK1 (LIM domain kinase 1): ExTRI2; PMID 33854034
- ERBB3 (erb-b2 receptor tyrosine kinase 3): ExTRI2 (40 up, 7 down); PMID 17210635, 20821301, 24862757, 7166893, 32251632, 29048656, 28938399, 26886748 and 40 more
- MAF (MAF bZIP transcription factor): ExTRI2; PMID 29748249
- HMGCR (3-hydroxy-3-methylglutaryl-CoA reductase): ExTRI2 (2 up, 0 down); PMID 17652086, 26535009
- STAT5A (signal transducer and activator of transcription 5A): ExTRI2; PMID 10358079
- PRKCG (protein kinase C gamma): ExTRI2; PMID 30971932
- CHRNE (cholinergic receptor nicotinic epsilon subunit): ExTRI2 (3 up, 0 down); PMID 15147836, 20574709
- GABRB2 (gamma-aminobutyric acid type A receptor subunit beta2): ExTRI2; PMID 17074065
- GJB1 (gap junction protein beta 1): ExTRI2; PMID 19218461
- TYR (tyrosinase): ExTRI2; PMID 30074619
- BDNF (brain derived neurotrophic factor): ExTRI2; PMID 25052836, 22426432
- CDKN1A (cyclin dependent kinase inhibitor 1A): ExTRI2 (4 up, 0 down); PMID 37009825, 8700512
- CD86 (CD86 molecule): ExTRI2; PMID 30289743
- ADAM17 (ADAM metallopeptidase domain 17): ExTRI2; PMID 35220393
- DLG4 (discs large MAGUK scaffold protein 4): ExTRI2 (2 up, 1 down); PMID 15494726, 35220393, 21209185, 28198409
- PDK1 (pyruvate dehydrogenase kinase 1): ExTRI2 (2 up, 0 down); PMID 30971932
- PARD3 (par-3 family cell polarity regulator): ExTRI2; PMID 37846569
- KALRN (kalirin RhoGEF kinase): ExTRI2 (2 up, 0 down); PMID 23742124, 21483438
- MYH7 (myosin heavy chain 7): ExTRI2; PMID 18712425
- CDH2 (cadherin 2): ExTRI2; PMID 16886205
- IGF2 (insulin like growth factor 2): ExTRI2 (2 up, 0 down); PMID 26837769
- MGLL (monoglyceride lipase): ExTRI2; PMID 24048832
- PECAM1 (platelet and endothelial cell adhesion molecule 1): ExTRI2; PMID 35077607
- MYH6 (myosin heavy chain 6): ExTRI2 (2 up, 0 down); PMID 18712425, 18959815
- RNF41 (ring finger protein 41): ExTRI2 (2 up, 0 down); PMID 17210635
- SLC1A6 (solute carrier family 1 member 6): ExTRI2; PMID 22424243
- RPS6KB1 (ribosomal protein S6 kinase B1): ExTRI2; PMID 15833803
- EGR2 (early growth response 2): ExTRI2 (5 up, 0 down); PMID 21322058, 28798775, 24872569, 32337334, 30481294, 30837563, 21057508
- NPPA (natriuretic peptide A): ExTRI2 (2 up, 0 down); PMID 10564160
- MMP9 (matrix metallopeptidase 9): ExTRI2 (5 up, 2 down); PMID 30940307, 18398842, 16901352, 38157256, 12556556
- GJA5 (gap junction protein alpha 5): ExTRI2 (6 up, 0 down); PMID 25080381, 17242900, 15759273
- KLK3 (kallikrein related peptidase 3): ExTRI2 (2 up, 0 down); PMID 9072304
- PRRT2 (proline rich transmembrane protein 2): ExTRI2; PMID 30971932
- TYK2 (tyrosine kinase 2): ExTRI2; PMID 12204892
- MAP2 (microtubule associated protein 2): ExTRI2; PMID 33705930
- NRG3 (neuregulin 3): ExTRI2; PMID 21715427
- EGR1 (early growth response 1): ExTRI2 (3 up, 0 down); PMID 15147836
- BCL2 (BCL2 apoptosis regulator): ExTRI2 (6 up, 0 down); PMID 20651836, 22739235, 22186019, 28938399, 30826297, 8089504
- CCND1 (cyclin D1): ExTRI2; PMID 12651161
- YAP1 (Yes1 associated transcriptional regulator): ExTRI2 (3 up, 0 down); PMID 25798835, 25492965, 25492964
- DRD2 (dopamine receptor D2): ExTRI2 (2 up, 0 down); PMID 23811072, 27613806
- PAK1 (p21 (RAC1) activated kinase 1): ExTRI2; PMID 35625715
- POMC (proopiomelanocortin): ExTRI2; PMID 29515030
- MMP2 (matrix metallopeptidase 2): ExTRI2 (2 up, 0 down); PMID 31115509
- SLC2A4 (solute carrier family 2 member 4): ExTRI2; PMID 34530600
- LSAMP (limbic system associated membrane protein): ExTRI2; PMID 9924101
- IL10 (interleukin 10): ExTRI2 (2 up, 0 down); PMID 27916686, 28456012
- MFN1 (mitofusin 1): ExTRI2; PMID 36328292
- MFN2 (mitofusin 2): ExTRI2; PMID 36328292
- MAPK14 (mitogen-activated protein kinase 14): ExTRI2; PMID 30449185
- IL13 (interleukin 13): ExTRI2; PMID 24433482
- RAB3A (RAB3A, member RAS oncogene family): ExTRI2 (2 up, 0 down); PMID 20821301
- GABPA (GA binding protein transcription factor subunit alpha): ExTRI2 (2 up, 0 down); PMID 9606190, 11318655
- IGF1 (insulin like growth factor 1): ExTRI2 (2 up, 0 down); PMID 37009825, 35625715
- CDK5 (cyclin dependent kinase 5): ExTRI2; PMID 17074065
- CHL1 (cell adhesion molecule L1 like): ExTRI2 (2 up, 0 down); PMID 32565959
- MPZ (myelin protein zero): ExTRI2; PMID 16554459
- KDR (kinase insert domain receptor): ExTRI2; PMID 35077607
- SOX10 (SRY-box transcription factor 10): ExTRI2; PMID 32757877, 37484916
- NKX2-5 (NK2 homeobox 5): ExTRI2 (3 up, 0 down); PMID 24390172, 18712425, 18959815
- GJC1 (gap junction protein gamma 1): ExTRI2 (2 up, 0 down); PMID 25080381
- MYC (MYC proto-oncogene, bHLH transcription factor): ExTRI2 (3 up, 0 down); PMID 37009825, 24955285
- ATP2A2 (ATPase sarcoplasmic/endoplasmic reticulum Ca2+ transporting 2): ExTRI2; PMID 29807087
- TBC1D4 (TBC1 domain family member 4): ExTRI2 (2 up, 0 down); PMID 30971932
- FOSB (FosB proto-oncogene, AP-1 transcription factor subunit): ExTRI2; PMID 20701826
- MTOR (mechanistic target of rapamycin kinase): ExTRI2 (2 up, 0 down); PMID 23903756, 37450666
- ELF3 (E74 like ETS transcription factor 3): ExTRI2 (2 up, 0 down); PMID 9806763
- DISC1 (DISC1 scaffold protein): ExTRI2 (4 up, 0 down); PMID 20212127, 27847649
- UGT1A1 (UDP glucuronosyltransferase family 1 member A1): ExTRI2; PMID 17074065
- GRIN1 (glutamate ionotropic receptor NMDA type subunit 1): ExTRI2 (2 up, 0 down); PMID 19244516, 17460065
- MAPT (microtubule associated protein tau): ExTRI2 (3 up, 0 down); PMID 33187547, 11460270
- MUSK (muscle associated receptor tyrosine kinase): ExTRI2; PMID 11717400, 12756238
- MTR (5-methyltetrahydrofolate-homocysteine methyltransferase): ExTRI2; PMID 27057274
- LRP2 (LDL receptor related protein 2): ExTRI2; PMID 27057274
- FLG (filaggrin): ExTRI2 (2 up, 0 down); PMID 38134557
- CS (citrate synthase): ExTRI2; PMID 34530600
- GABRG2 (gamma-aminobutyric acid type A receptor subunit gamma2): ExTRI2; PMID 19244516
- FOSL1 (FOS like 1, AP-1 transcription factor subunit): ExTRI2; PMID 34992218
- IGF1R (insulin like growth factor 1 receptor): ExTRI2; PMID 26837769
- PDGFRA (platelet derived growth factor receptor alpha): ExTRI2; PMID 33395598
- GRIN2C (glutamate ionotropic receptor NMDA type subunit 2C): ExTRI2 (2 up, 0 down); PMID 12545789, 19856012
- SP1 (Sp1 transcription factor): ExTRI2; PMID 10022883
- EGR3 (early growth response 3): ExTRI2 (12 up, 0 down); PMID 23318675, 24272970, 28542067, 35087826, 25855173
- CHRNA4 (cholinergic receptor nicotinic alpha 4 subunit): ExTRI2; PMID 31920561
- GRIN2B (glutamate ionotropic receptor NMDA type subunit 2B): ExTRI2 (4 up, 0 down); PMID 25052836
- MME (membrane metalloendopeptidase): ExTRI2; PMID 31339187, 27558862
- MRC1 (mannose receptor C-type 1): ExTRI2 (2 up, 0 down); PMID 35166983, 30289743
- PARK7 (Parkinsonism associated deglycase): ExTRI2 (5 up, 0 down); PMID 28963699

Repressed targets (61):
- HSPA5 (heat shock protein family A (Hsp70) member 5): ExTRI2; PMID 24867233
- SSH1 (slingshot protein phosphatase 1): ExTRI2; PMID 22496574
- TRIM63 (tripartite motif containing 63): ExTRI2; PMID 30989579
- TBX2 (T-box transcription factor 2): ExTRI2; PMID 24390172
- SMARCA4 (SWI/SNF related BAF chromatin remodeling complex subunit ATPase 4): NTNU Curated; PMID 22757963
- LEP (leptin): ExTRI2 (1 up, 1 down); PMID 25573691
- SLC8A1 (solute carrier family 8 member A1): ExTRI2 (0 up, 2 down); PMID 25036512
- CLDN7 (claudin 7): ExTRI2; PMID 30813222
- CXCL1 (C-X-C motif chemokine ligand 1): ExTRI2; PMID 36473396
- TNNI3 (troponin I3, cardiac type): ExTRI2 (0 up, 2 down); PMID 19801490
- ARG1 (arginase 1): ExTRI2 (1 up, 1 down); PMID 28456012, 35166983
- NLRP3 (NLR family pyrin domain containing 3): ExTRI2; PMID 33470533
- ESR1 (estrogen receptor 1): ExTRI2 (0 up, 2 down); PMID 8836879
- MYD88 (MYD88 innate immune signal transduction adaptor): ExTRI2; PMID 28456012
- GAP43 (growth associated protein 43): ExTRI2; PMID 29239338
- TNNC1 (troponin C1, slow skeletal and cardiac type): ExTRI2; PMID 19801490
- HIF1A (hypoxia inducible factor 1 subunit alpha): ExTRI2 (1 up, 2 down); PMID 31795610, 29305574
- GRIA1 (glutamate ionotropic receptor AMPA type subunit 1): ExTRI2; PMID 36406747
- FIS1 (fission, mitochondrial 1): ExTRI2; PMID 36328292
- TP53 (tumor protein p53): ExTRI2 (2 up, 3 down); PMID 33684392, 8700512, 31795610, 29528383
- MBP (myelin basic protein): ExTRI2 (1 up, 2 down); PMID 8780647, 10192767, 30837563, 36690057
- CASP3 (caspase 3): ExTRI2 (1 up, 6 down); PMID 33684392, 16616052, 28938399, 20651836, 37519170, 33705930, 22166638
- ANXA5 (annexin A5): ExTRI2; PMID 18410912
- IL1A (interleukin 1 alpha): ExTRI2; PMID 24433482
- DDIT3 (DNA damage inducible transcript 3): ExTRI2 (0 up, 2 down); PMID 27993557, 24867233
- CASP9 (caspase 9): ExTRI2; PMID 37519170
- RHOA (ras homolog family member A): ExTRI2 (0 up, 2 down); PMID 32798561
- LGR5 (leucine rich repeat containing G protein-coupled receptor 5): ExTRI2; PMID 36912192
- PDK4 (pyruvate dehydrogenase kinase 4): ExTRI2; PMID 34530600
- ALPP (alkaline phosphatase, placental): ExTRI2; PMID 22274864
- VCAM1 (vascular cell adhesion molecule 1): ExTRI2; PMID 36473396
- CHAT (choline O-acetyltransferase): ExTRI2; PMID 29239338
- ASCL1 (achaete-scute family bHLH transcription factor 1): ExTRI2; PMID 9326616
- DNM1L (dynamin 1L): ExTRI2; PMID 36328292
- PCK1 (phosphoenolpyruvate carboxykinase 1): ExTRI2; PMID 24025681
- CLU (clusterin): ExTRI2; PMID 38132478
- TNNT2 (troponin T2, cardiac type): ExTRI2 (0 up, 2 down); PMID 19801490
- PVALB (parvalbumin): ExTRI2 (4 up, 6 down); PMID 36840846, 24633675, 38157256, 36460658, 34189720, 24782733, 29566220, 33558487 and 5 more
- SOD1 (superoxide dismutase 1): ExTRI2; PMID 33187547
- CASP1 (caspase 1): ExTRI2; PMID 33470533
- S100A6 (S100 calcium binding protein A6): ExTRI2; PMID 12529413
- IL1B (interleukin 1 beta): ExTRI2 (1 up, 1 down); PMID 15325249, 27916686, 26202361
- GAD1 (glutamate decarboxylase 1): ExTRI2; PMID 24633675
- KRT12 (keratin 12): ExTRI2; PMID 38132478
- NOX4 (NADPH oxidase 4): ExTRI2 (0 up, 5 down); PMID 33470533
- BAX (BCL2 associated X, apoptosis regulator): ExTRI2 (0 up, 2 down); PMID 35166983, 24613264, 30826297
- HCN4 (hyperpolarization activated cyclic nucleotide gated potassium channel 4): ExTRI2; PMID 24390172
- CASP12 (caspase 12 (gene/pseudogene)): ExTRI2; PMID 27993557
- ICAM1 (intercellular adhesion molecule 1): ExTRI2 (5 up, 1 down); PMID 8106145, 36473396
- SFTPA1 (surfactant protein A1): ExTRI2; PMID 10745024
- BCL2L1 (BCL2 like 1): ExTRI2; PMID 33187547
- TNF (tumor necrosis factor): ExTRI2 (0 up, 10 down); PMID 31089334, 28235789, 20651836, 27596278, 33541789, 24433482, 25880399, 35166983 and 1 more
- CXCL10 (C-X-C motif chemokine ligand 10): ExTRI2 (0 up, 2 down); PMID 36473396, 24433482
- IL5 (interleukin 5): ExTRI2; PMID 24433482
- ISYNA1 (inositol-3-phosphate synthase 1): ExTRI2 (0 up, 2 down); PMID 35166983
- KRT3 (keratin 3): ExTRI2; PMID 38132478
- IL6 (interleukin 6): ExTRI2 (0 up, 3 down); PMID 27596278, 24433482, 33541789
- LGALS1 (galectin 1): ExTRI2, NTNU Curated (0 up, 2 down); PMID 24025681
- IFNG (interferon gamma): ExTRI2; PMID 35220393
- TBX3 (T-box transcription factor 3): ExTRI2; PMID 24390172
- REN (renin): ExTRI2; PMID 27346832

Targets with no sign in the literature, given a positive sign by the database's default rules (29):
- CD274 (CD274 molecule): ExTRI2; PMID 36623674
- MIF (macrophage migration inhibitory factor): ExTRI2; PMID 29402363
- ADAM10 (ADAM metallopeptidase domain 10): ExTRI2; PMID 29914798
- RET (ret proto-oncogene): ExTRI2; PMID 37484916
- PTPRZ1 (protein tyrosine phosphatase receptor type Z1): ExTRI2; PMID 17579610
- NRG2 (neuregulin 2): ExTRI2; PMID 15207852
- PRL (prolactin): ExTRI2; PMID 21437657, 21919974, 26043804
- LEF1 (lymphoid enhancer binding factor 1): ExTRI2; PMID 19133254
- APC (APC regulator of Wnt signaling pathway): ExTRI2; PMID 36690057
- COMT (catechol-O-methyltransferase): ExTRI2; PMID 29559020
- NFE2L2 (NFE2 like bZIP transcription factor 2): ExTRI2; PMID 29901070
- TRPV1 (transient receptor potential cation channel subfamily V member 1): ExTRI2; PMID 37323956
- DCT (dopachrome tautomerase): ExTRI2; PMID 30074619
- EFNB2 (ephrin B2): ExTRI2; PMID 17336907
- MYCN (MYCN proto-oncogene, bHLH transcription factor): ExTRI2; PMID 23063798
- AVP (arginine vasopressin): ExTRI2; PMID 27613806
- KIT (KIT proto-oncogene, receptor tyrosine kinase): ExTRI2; PMID 30074619
- OXT (oxytocin/neurophysin I prepropeptide): ExTRI2; PMID 27613806
- HEY2 (hes related family bHLH transcription factor with YRPW motif 2): ExTRI2; PMID 29422515
- GRM1 (glutamate metabotropic receptor 1): ExTRI2; PMID 25266126
- GAB1 (GRB2 associated binding protein 1): ExTRI2; PMID 28542067, 27861634
- KCNA1 (potassium voltage-gated channel subfamily A member 1): ExTRI2; PMID 22158511
- MITF (melanocyte inducing transcription factor): ExTRI2; PMID 30074619
- CHRNB1 (cholinergic receptor nicotinic beta 1 subunit): ExTRI2; PMID 30286033
- CFL1 (cofilin 1): ExTRI2; PMID 22496574
- DCX (doublecortin): ExTRI2; PMID 36690057
- NES (nestin): ExTRI2; PMID 36690057
- ATP2C1 (ATPase secretory pathway Ca2+ transporting 1): ExTRI2; PMID 23933635
- APP (amyloid beta precursor protein): ExTRI2; PMID 12781990, 29914798
